Organism: Homo sapiens

Regulation collected from pathway and interaction resources:
- NFKB1 (Nuclear factor NF-kappa-B p105 subunit) induces transcription of [this gene product] [TransmiR; PMID 24418602]

Target: hsa-miR-1286
Identifier: MIMAT0005877